Organism: Bos taurus
Source: CORUM 5.0

Subunits:
- LIG3
- POLE
- POLE2
- SMC1A
- SMC2

Complex: RC-1 complex